Regulated entity: CCNB1
Type: protein
Organism: Homo sapiens
Identifier: P14635
Protein name: G2/mitotic-specific cyclin-B1

Curated causal relations that act on it:
1. PTCH1 (Protein patched homolog 1) up-regulates CCNB1 by binding.
  Evidence (PMID 11331587; Homo sapiens; Type I noncanonical;P-cyclina B (CCNB).): In addition, we demonstrate that endogenous ptc1 and endogenous cyclin B1 interact in vivo. The findings reported here demonstrate that ptc1 participates in determining the subcellular localization of cyclin B1 and suggest a link between the tumor suppressor activity of ptc1 and the regulation of cell division. Thus, we propose that ptc1 participates in a G2/M checkpoint by regulating the localization of MPF.
2. CDC25A (M-phase inducer phosphatase 1) up-regulates the activity of CCNB1 by dephosphorylation.
  Evidence (PMID 16682204; Homo sapiens): Cdc25A dephosphorylates and activates CyclinE–Cdk2, CyclinA–Cdk2 and CyclinB–Cdk1, whereas Cdc25B and Cdc25C primarily target CyclinB–Cdk1 [4,5] .
3. CDC25C (M-phase inducer phosphatase 3) up-regulates the activity of CCNB1 by dephosphorylation.
  Evidence (PMID 25949173; Homo sapiens): Cdc25C is an activator of Cdc2 kinase and dephosphorylates and activates the CyclinB-Cdc2 complex shortly before the entry into the mitosis.
4. AURKA (Aurora kinase A) up-regulates the activity of CCNB1 by phosphorylation.
  Evidence (PMID 30250494; Homo sapiens): A second wave of Cyclin B1-CDK1 phosphorylation by AurA occurs in late prophase. Simultaneously, AurA activates and targets the Cyclin B1-CDK1 complex at centrosomes [ xref ].
5. PLK1 (Serine/threonine-protein kinase PLK1) up-regulates the activity of CCNB1 by phosphorylation at Ser128 (LVDTASPsPMETSGC), Ser133 (SPSPMETsGCAPAEE), Ser147 (EDLCQAFsDVILAVN), Ser126 (PILVDTAsPSPMETS).
  Evidence (PMID 11242082; Homo sapiens, HeLa cell): Phosphorylation of cyclin b1 is central to its nuclear translocationduring cell-cycle progression in hela cells, a change in the kinase activity of endogenous plk1 toward s147 and/or s133 correlates with a kinase activity in the cell extractsa mutant cyclin b1 in which s133 and s147 are replaced by alanines remains in the cytoplasm, whereas wild-type cyclin b1 accumulates in the nucleus during prophase.Together, these results suggest that phosphorylation of s133 and s147 is necessary for the nuclear translocation of cyclin b1 during prophase, and that phosphorylation of s126 and s128 may stimulate the nuclear translocation.
6. HLX (H2.0-like homeobox protein) increases the expression of CCNB1 by transcriptional regulation.
  Evidence (PMID 20008130; Homo sapiens, SGHPL-4 cell): In this study, we have identified cell cycle regulatory genes as downstream targets of the homeobox gene HLX in cultured trophoblast cells, namely RB1, MYC, EGR1, CDKN1C, ELK1, CCNB1, and JUN. RB1 and MYC mRNA expression was increased with HLX inactivation, whereas EGR1, CDKN1C, ELK1, CCNB1, and JUN mRNA expression was decreased compared with mock-transfected control cells.
7. NFY (complex: NFYA, NFYB, NFYC) increases the expression of CCNB1 by transcriptional regulation (indirect).
  Evidence (PMID 10362252; Mus musculus, C2C12 cell, muscle, skeletal muscle): In conclusion, our data demonstrate that nf-y is required for cyclin b1 promoter activity.
8. RPRD1B (Regulation of nuclear pre-mRNA domain-containing protein 1B) increases the expression of CCNB1 by transcriptional regulation.
  Evidence (PMID 30518842; Homo sapiens, MGC-803 cell): These results indicated that CREPT regulates the Cyclin B1 expression via directly targeting its promoter region during transcription.
9. CDC20 (Cell division cycle protein 20 homolog) destabilizes CCNB1 by binding.
  Evidence (PMID 11285280; Homo sapiens, HeLa cell): These results suggested that cyclin A is a target of the Cdc20-associated APC/C in human cells.
10. CDKN1A (Cyclin-dependent kinase inhibitor 1) down-regulates CCNB1 by binding.
  Evidence (PMID 19158493; Homo sapiens): P21-mediated degradation of cyclin b1 in response to dna damage is necessary for the maintenance of g2 cell cycle arrest.
11. 4-(2,6-dichlorobenzamido)-N-(piperidin-4-yl)-pyrazole-3-carboxamide (chemical) down-regulates CCNB1 by chemical inhibition.
  Evidence (Other; Homo sapiens; Selleck)
12. 4-[[5-amino-1-[(2,6-difluorophenyl)-oxomethyl]-1,2,4-triazol-3-yl]amino]benzenesulfonamide (chemical) down-regulates CCNB1 by chemical inhibition.
  Evidence (Other; Homo sapiens; Selleck)
13. R547 (chemical) down-regulates CCNB1 by chemical inhibition.
  Evidence (Other; Homo sapiens; Selleck)
14. seliciclib (chemical) down-regulates CCNB1 by chemical inhibition.
  Evidence (Other; Homo sapiens; Selleck)
15. MXI1 (Max-interacting protein 1) represses the expression of CCNB1 by transcriptional regulation.
  Evidence (PMID 11875718; Homo sapiens, U-87MG cell): Mxi1 inhibits the proliferation of U87 glioma cells through down-regulation of cyclin B1 gene expression   Mxi1 inhibits the promoter activity of the cyclin B1 gene.
16. APC-c (complex: CDC27, CDC16, CDC26, ANAPC13, ANAPC1, ANAPC11, CDC23, ANAPC7, ANAPC5, ANAPC4, ANAPC2, ANAPC10) destabilizes CCNB1 by ubiquitination.
  Evidence (PMID 21596315): Complexed with the activator proteins CDC20 or CDH1 (Fang et al., 1998, Visintin et al., 1997), the APC/C recognizes, ubiquitinates, and targets for proteasomal degradation a multitude of cell cycle regulators containing KEN or D box degrons, including securin, cyclin A, and cyclin B.
17. RFPL4A (Ret finger protein-like 4A) destabilizes CCNB1 by ubiquitination.
  Evidence (PMID 12525704; Cricetulus griseus, CHO cell): We conclude that, like many RING-finger containing proteins, RFPL4 is an E3 ubiquitin ligase. The specificity of its expression and these interactions suggest that RFPL4 targets cyclin B1 for proteasomal degradation, a key aspect of oocyte cell cycle control during meiosis and the crucial oocyte-to-embryo transition to mitosis.